# S-methyl-5'-thioadenosine phosphorylase (gene MTAP, UniProt Q13126, HMDBP00397, locus 9p21); also called 5'-methylthioadenosine phosphorylase, MTA phosphorylase, MTAPase, MTAP

Organism: Homo sapiens
Type: enzyme
EC: 2.4.2.28
Location: Cytoplasm
General function: Involved in transferase activity, transferring pentosyl groups
Specific function: Catalyzes the reversible phosphorylation of S-methyl-5'-thioadenosine (MTA) to adenine and 5-methylthioribose-1-phosphate. Involved in the breakdown of MTA, a major by-product of polyamine biosynthesis. Responsible for the first step in the methionine salvage pathway after MTA has been generated from S-adenosylmethionine. Has broad substrate specificity with 6-aminopurine nucleosides as preferred substrates.
Domains: PNP_UDP_1 (PF01048)

## Reactions
reaction R01402 (experimental data)

## Pathways
Cystathionine Beta-Synthase Deficiency (SMP00177); Cysteine and methionine metabolism (map00270); Glycine N-methyltransferase Deficiency (SMP00222); Homocystinuria-megaloblastic anemia due to defect in cobalamin metabolism, cblG complementation type (SMP00570); Hypermethioninemia (SMP00341); L-methionine biosynthesis via salvage pathway; Methionine Adenosyltransferase Deficiency (SMP00221); Methionine Metabolism (SMP00033); Methylenetetrahydrofolate Reductase Deficiency (MTHFRD) (SMP00340); S-Adenosylhomocysteine (SAH) Hydrolase Deficiency (SMP00214)

## Associated metabolites
5'-Methylthioadenosine; 5-Methylthioribose 1-phosphate; Adenine; Phosphate; Spermine; Spermidine; Norspermidine; N1-Acetylspermine; Putrescine

## Gene Ontology
Biological process: nucleobase-containing compound metabolic process; polyamine metabolic process; L-methionine salvage from methylthioadenosine; purine ribonucleoside salvage
Cellular component: nucleus; cytosol
Function: transferase activity, transferring pentosyl groups; transferase activity, transferring glycosyl groups; catalytic activity; transferase activity
Molecular function: phosphorylase activity; S-methyl-5-thioadenosine phosphorylase activity
Process: metabolic process; nitrogen compound metabolic process; cellular nitrogen compound metabolic process; nucleobase, nucleoside, nucleotide and nucleic acid metabolic process; nucleobase, nucleoside and nucleotide metabolic process; nucleoside metabolic process

## References
PMID 15489334, PMID 15302935, PMID 19413330, PMID 15164053, PMID 7604019, PMID 8650244, PMID 8687427, PMID 10404592